ALARM network and RAF signaling pathway
Reconstruction of Biological Networks by Incorporating Prior Knowledge into Bayesian Network Models. Baikang Pei, et al. J Comput Biol. 2012 Dec;19(12):1324-1334. PMC3513982, F1

True network structures: (a) Subgraph of the ALARM network. (b) Schematic of a RAF signaling pathway.
